Pathway: 2-deoxy-D-ribose 1-phosphate degradation
Organism: Mycobacterium tuberculosis (strain ATCC 25177 / H37Ra)

Class: Carbohydrate degradation

Sub-pathway: D-glyceraldehyde 3-phosphate and acetaldehyde from 2-deoxy-alpha-D-ribose 1-phosphate
Step 2 of 2: Deoxyribose-phosphate aldolase, gene deoC (MRA_0485), UniProt A5TZK6, EC 4.1.2.4
  2-deoxy-D-ribose 5-phosphate = D-glyceraldehyde 3-phosphate + acetaldehyde [RHEA:12821]
  Location: Cytoplasm
  Function: Catalyzes a reversible aldol reaction between acetaldehyde and D-glyceraldehyde 3-phosphate to generate 2-deoxy-D-ribose 5-phosphate.
  Evidence for the pathway: by sequence model
